Meprotixol (INN)
KEGG drug D07394
Also called: Meprothixol

Properties:
Formula: C19H23NO2S
Exact mass: 329.1450
Mol weight: 329.46

Efficacy:
Antitussive

Classification:
Anatomical Therapeutic Chemical (ATC) classification > R RESPIRATORY SYSTEM > R05 COUGH AND COLD PREPARATIONS > R05D COUGH SUPPRESSANTS, EXCL. COMBINATIONS WITH EXPECTORANTS > R05DB Other cough suppressants > R05DB22 Meprotixol

Comment:
Thioxanthene derivative
ATC code: R05DB22

Cross-references:
CAS: 4295-63-0
PubChem: 51091730
LigandBox: D07394
NIKKAJI: J8.700I
